Subunit: XDH
Organism: Homo sapiens

Complexes listed under this subunit:
1. Xanthine oxidase: XDH x4 [CORUM, PDB; PMID 1627588; PDB:2ckj, PDB:2e1q]